Relations of Homo sapiens ABCG2 in Comparative Toxicogenomics Database, through Pathway Commons
Gene-to-gene relations here were derived automatically, often by joining two papers through a shared chemical. They need not mean that one gene acts on the other.

ABCG2 catalyses a step that follows the step catalysed by ABCB1 [PMID 15861398, 17938326, 27816545]; AKR1B1 [PMID 17938326, 27816545, 37257577]; ARID5B [PMID 17032904, 24712521]; CES2 [PMID 11716702, 12171891, 15592324, 15655543, 15695404, 16203781 and 1 more]; SLC22A4 [PMID 17938326, 27816545, 37453608]; SLC22A5 [PMID 17938326, 27816545, 37453608]; SLC29A4 [PMID 17938326, 27816545, 37453608]; SLC9A1 [PMID 17938326, 27816545].
ABCG2 catalyses a step that precedes the step catalysed by ABCB1 [PMID 8917702, 15112361, 15967469, 16936711, 17483874, 17526808 and 9 more]; ABCB5 [PMID 15899824, 19232821]; ABCC1 [PMID 19232821, 20350534, 24161697]; AKR1A1 [PMID 18276838, 18322072, 19232821, 35972551]; AKR1B1 [PMID 10510318, 35972551]; AKR1B10 [PMID 19028477, 21640744, 35972551]; AKR1C3 [PMID 20837989, 32588086, 33025066, 35972551]; AOX1 [PMID 17032904, 18829547, 19232821, 20444863, 21971989]; APEX1 [PMID 10190555, 35972551]; ATP7A [PMID 17510416, 19232821]; CBR1 [PMID 18579125, 19204081, 20670211, 25541467, 30849340, 35972551]; CBR3 [PMID 20007405, 35972551]; CIAPIN1 [PMID 18389626, 19232821]; FPGS [PMID 17032904, 18829547, 19232821, 20072153, 21971989, 25013492]; GSTA1 [PMID 8886613, 9084911, 15946636, 20332504]; GSTA2 [PMID 9084911, 9877184, 15946636, 20332504]; GSTA4 [PMID 14727915, 20332504]; GSTM1 [PMID 6095330, 7826396, 8886613, 9084911, 9545290, 10973735 and 1 more]; GSTM2 [PMID 8924604, 10858281, 20332504]; GSTM3 [PMID 9545290, 20332504]; GSTP1 [PMID 7826396, 8886613, 9877184, 20332504]; GSTT1 [PMID 14727918, 20332504]; GSTZ1 [PMID 1846734, 20332504]; KEAP1 [PMID 12869632, 19232821, 25841332]; MPO [PMID 20332504].
ABCG2 catalyses a step that precedes the step catalysed by MTHFR [PMID 15753437, 17032904, 18829547, 19232821, 19391036, 21971989]; MTR [PMID 15753437, 17032904, 18829547, 19232821, 21971989]; POLR1H [PMID 14726695, 19232821]; PPP1R1B [PMID 17470401, 19232821]; RALBP1 [PMID 15386349, 19232821]; RUNX3 [PMID 15756676, 19232821]; SLC22A16 [PMID 15963465, 19232821]; TCN2 [PMID 15753437, 17032904, 18829547, 19232821, 21971989]; TP53 [PMID 19232821, 31976328].
ABCG2 changes the state of A1BG [PMID 23896426, 37660740]; A2M [PMID 23896426, 37660740]; ABCC1 [PMID 15579473, 15880572, 19232821, 20332504]; AFM [PMID 23896426, 37660740]; AGT [PMID 23896426, 37660740]; AKR1B1 [PMID 11306073, 20332504]; ALB [PMID 1864287, 3158274, 9283689, 11877335, 12958161, 14576842 and 27 more]; AMBP [PMID 23896426, 37660740]; ANAPC2 [PMID 19232821, 21903591]; APCS [PMID 23896426, 37660740]; APOA1 [PMID 23896426, 37660740]; APOA2 [PMID 23896426, 37660740]; APOA4 [PMID 23896426, 37660740]; APOB [PMID 23896426, 37660740]; APOE [PMID 23896426, 37660740]; APP [PMID 16266835, 37660740]; AR [PMID 17032904, 18829547, 19232821, 21971989, 25752796]; AS3MT [PMID 20332504, 22955273, 25349987]; ATF4 [PMID 20332504, 24515801]; ATM [PMID 19232821, 22832221]; AVP [PMID 3176582, 17032904, 18829547, 19232821, 21971989]; AZGP1 [PMID 23896426, 37660740]; B2M [PMID 22995156, 33857584, 37660740]; BAX [PMID 15131059, 19232821]; BCL2L1 [PMID 10970901, 37660740].
ABCG2 changes the state of BGLAP [PMID 31756223, 37660740]; BID [PMID 10970901, 12780785, 12869632, 12948851, 15505089, 15571967 and 21 more]; BIRC3 [PMID 15899819, 19232821]; BIRC5 [PMID 17124180, 19232821]; BRCA1 [PMID 19232821, 22832221]; C1QB [PMID 23896426, 37660740]; C1QC [PMID 23896426, 37660740]; C1R [PMID 23896426, 37660740]; C1S [PMID 23896426, 37660740]; C3 [PMID 23896426, 37660740]; C4B [PMID 23896426, 37660740]; C4BPA [PMID 23896426, 37660740]; C5 [PMID 23896426, 37660740]; C8G [PMID 23896426, 37660740]; CALML5 [PMID 23896426, 37660740]; CARM1 [PMID 19232821, 19351845]; CASP12 [PMID 19442655, 37300854, 37660740]; CASP2 [PMID 12869632, 14757846, 19232821]; CASP3 [PMID 11779855, 12140745, 12869632, 12948851, 15555623, 15557793 and 121 more]; CASP7 [PMID 16024631, 17032904, 17653088, 18483502, 18829547, 19232821 and 7 more]; CASP8 [PMID 12107157, 15703961, 15897917, 15981920, 16024631, 16868541 and 11 more]; CASP9 [PMID 15555623, 15557793, 16024631, 16311509, 16364925, 16687611 and 20 more]; CCAR1 [PMID 19232821, 21903591, 30769864]; CCL2 [PMID 10919993, 17032904, 18829547, 19232821, 20332504, 21971989 and 1 more]; CCL5 [PMID 10919993, 20332504].
ABCG2 changes the state of CCNA2 [PMID 16537896, 19232821]; CCNB1 [PMID 16537896, 19232821]; CCND1 [PMID 24015267, 37660740]; CCNE1 [PMID 19232821, 20839231, 25124555, 37660740]; CDH1 [PMID 37660740]; CDK1 [PMID 16537896, 19232821, 20839231, 37660740]; CDKN1A [PMID 18269916, 19232821, 19351845, 20839231, 26025680, 37660740]; CFB [PMID 23896426, 37660740]; CFH [PMID 23896426, 37660740]; CFI [PMID 23896426, 37660740]; CFTR [PMID 17762173, 19232821]; CHEK1 [PMID 17032904, 17991895, 18829547, 19232821, 21971989, 22484375]; CLU [PMID 23896426, 37660740]; CP [PMID 23896426, 37660740]; CREB1 [PMID 17032904, 18829547, 19232821, 21971989, 25575725]; CREBBP [PMID 19232821, 19351845]; CXCL12 [PMID 24015267, 37660740]; CXCL8 [PMID 10919993, 17032904, 18829547, 19100307, 19232821, 20332504 and 3 more]; CYCS [PMID 15917298, 19232821, 23300809]; CYP3A4 [PMID 18206979, 20332504]; DCD [PMID 23896426, 37660740]; DHFR [PMID 17032904, 18829547, 19232821, 21971989, 34953855]; DNMT1 [PMID 17065238, 17124180, 17991895, 19232821]; DSG1 [PMID 23896426, 37660740]; DSP [PMID 23896426, 37660740].
ABCG2 changes the state of E2F1 [PMID 17032904, 18829547, 19232821, 21971989, 22484375, 25124555]; EGFR [PMID 31468104, 37660740]; EHMT2 [PMID 17124180, 19232821]; EIF2AK2 [PMID 19232821, 29486283]; EIF2S1 [PMID 19232821, 29486283]; EPAS1 [PMID 35504338, 37660740]; EPO [PMID 10866824, 37660740]; ESR1 [PMID 10770491, 11751618, 19232821, 19351845, 21829690, 24015267 and 2 more]; ESR2 [PMID 19232821, 25752796]; F11 [PMID 23896426, 37660740]; F12 [PMID 23896426, 37660740]; F2 [PMID 19232821, 21865289, 23896426, 37660740]; F5 [PMID 23896426, 37660740]; FADD [PMID 17970047, 19232821]; FAS [PMID 17970047, 19232821]; FCN3 [PMID 23896426, 37660740]; FN1 [PMID 23896426, 37660740]; FOS [PMID 24015267, 37660740]; FTL [PMID 12644586, 16790936, 19232821, 37660740]; FTMT [PMID 12644586, 19232821]; GAPDH [PMID 20332504, 21827172]; GATA1 [PMID 14623254, 19232821]; GC [PMID 23896426, 37660740]; GSN [PMID 23896426, 37660740]; GSTA1 [PMID 12147362, 20332504].
ABCG2 changes the state of GSTA3 [PMID 15454730, 15595823, 20332504]; GSTM1 [PMID 20332504, 22085405]; GSTP1 [PMID 14623254, 19232821]; GSTZ1 [PMID 9396740, 11327815, 12852784, 15173170, 20332504]; H2AX [PMID 19232821, 30769864]; HBA1 [PMID 23896426, 37660740]; HBA2 [PMID 23896426, 37660740]; HBB [PMID 23896426, 37660740]; HDAC1 [PMID 17124180, 19232821]; HDAC2 [PMID 19232821, 25124555]; HIF1A [PMID 10866824, 19232821, 19714248, 35504338, 37660740]; HIPK2 [PMID 19232821, 19714248]; HMGB1 [PMID 19232821, 27807322]; HMOX1 [PMID 17244614, 37660740]; HP [PMID 23896426, 37660740]; HPR [PMID 23896426, 37660740]; HPX [PMID 23896426, 37660740]; HRAS [PMID 9345283, 20332504]; HRG [PMID 23896426, 37660740]; HRNR [PMID 23896426, 37660740]; HSF1 [PMID 16460681, 17244614, 37660740]; HSPA1A [PMID 16460681, 17244614, 37660740]; IFNG [PMID 16321374, 17032904, 17079650, 18214930, 18829547, 19232821 and 2 more]; IGF1 [PMID 9648927, 37660740]; IGF1R [PMID 9648927, 37660740].
ABCG2 changes the state of IGF2 [PMID 9648927, 37660740]; IGFALS [PMID 23896426, 37660740]; IGH [PMID 23896426, 37660740]; IGHA1 [PMID 23896426, 37660740]; IGHG1 [PMID 23896426, 37660740]; IGHG4 [PMID 23896426, 37660740]; IGHM [PMID 23896426, 37660740]; IGK [PMID 23896426, 37660740]; IGKV3-20 [PMID 23896426, 37660740]; IGKV3D-15 [PMID 23896426, 37660740]; IGL [PMID 23896426, 37660740]; IGLV3-21 [PMID 23896426, 37660740]; IL10 [PMID 18214930, 20332504, 36094808, 37660740]; IL13 [PMID 17032904, 17079650, 18214930, 18829547, 19232821, 20332504 and 2 more]; IL18 [PMID 34510229, 37660740]; IL1B [PMID 17032904, 18829547, 19232821, 21971989, 24444433, 27605418 and 2 more]; IL2 [PMID 16321374, 17032904, 18829547, 19232821, 21971989, 36094808 and 1 more]; IL4 [PMID 18214930, 20332504, 36094808, 37660740]; IL6 [PMID 16321374, 17032904, 17079650, 18829547, 19232821, 19727391 and 6 more]; INS [PMID 31555879, 37660740]; ITIH1 [PMID 23896426, 37660740]; ITIH2 [PMID 23896426, 37660740]; ITIH4 [PMID 23896426, 37660740]; JCHAIN [PMID 23896426, 37660740]; JUN [PMID 15880572, 19232821, 19351845, 24015267, 37660740].
ABCG2 changes the state of JUP [PMID 23896426, 37660740]; KAT2B [PMID 17032904, 18829547, 19232821, 21971989, 22484375]; KDM8 [PMID 19232821, 26025680]; KLKB1 [PMID 23896426, 37660740]; KNG1 [PMID 23896426, 37660740]; KRT1 [PMID 23896426, 37660740]; KRT10 [PMID 23896426, 37660740]; KRT14 [PMID 23896426, 37660740]; KRT16 [PMID 23896426, 37660740]; KRT17 [PMID 23896426, 37660740]; KRT2 [PMID 23896426, 37660740]; KRT5 [PMID 23896426, 37660740]; KRT6A [PMID 23896426, 37660740]; KRT6B [PMID 23896426, 37660740]; KRT6C [PMID 23896426, 37660740]; KRT78 [PMID 23896426, 37660740]; KRT9 [PMID 23896426, 37660740]; LBP [PMID 23896426, 37660740]; LMNA [PMID 18840609, 19232821]; LRG1 [PMID 23896426, 37660740]; MDM2 [PMID 19232821, 19351845]; MMP2 [PMID 15147517, 20332504, 31468104, 37660740]; MMP9 [PMID 15147517, 17015178, 20049202, 20332504, 22626610, 33422613 and 1 more]; MSI1 [PMID 19232821, 29486283]; MST1 [PMID 23896426, 37660740].
ABCG2 changes the state of MT1A [PMID 8924612, 20329713, 22242602, 37660740]; MT2A [PMID 11087412, 15698955, 37660740]; MT3 [PMID 11087412, 11994011, 12220637, 15461142, 15698955, 15755312 and 3 more]; MTF1 [PMID 22057392, 28507149, 37660740]; MYC [PMID 24015267, 37660740]; NCOA2 [PMID 19232821, 27773686]; NFKB1 [PMID 15555623, 17640567, 19232821, 20332504]; NOLC1 [PMID 17129415, 19232821]; NR1H4 [PMID 19232821, 27773686]; NR3C1 [PMID 2298732, 37660740]; OGG1 [PMID 15760895, 37660740]; ORM1 [PMID 23896426, 37660740]; ORM2 [PMID 23896426, 37660740]; PARP1 [PMID 10704466, 10766178, 11082532, 12780785, 14660655, 15555623 and 72 more]; PCNA [PMID 16537896, 19232821]; PGR [PMID 17032904, 18829547, 19232821, 21971989, 25752796]; PIP [PMID 23896426, 37660740]; PML [PMID 12869632, 19884644]; PON1 [PMID 23896426, 37660740]; PPBP [PMID 23896426, 37660740]; PRKCD [PMID 11082532, 15917298, 19232821, 19662097, 35972551]; PTK2 [PMID 8840993, 10766178, 11502879, 11779855, 12140745, 12379319 and 134 more]; PZP [PMID 23896426, 37660740]; RARA [PMID 12869632, 19884644]; RB1 [PMID 16537896, 17032904, 18829547, 19232821, 21971989, 22484375].
ABCG2 changes the state of RBBP8 [PMID 19232821, 22832221]; RBL2 [PMID 16537896, 19232821]; RELA [PMID 15555623, 15899819, 17640567, 18269916, 19232821, 20332504]; RELN [PMID 17065238, 19232821]; RRM2B [PMID 19232821, 26025680]; S100A7 [PMID 23896426, 37660740]; SELENOP [PMID 23896426, 37660740]; SERPINA1 [PMID 23896426, 37660740]; SERPINA3 [PMID 23896426, 37660740]; SERPINA4 [PMID 23896426, 37660740]; SERPINA5 [PMID 23896426, 37660740]; SERPIND1 [PMID 23896426, 37660740]; SERPINE1 [PMID 33952801, 37660740]; SERPING1 [PMID 23896426, 37660740]; SIRT1 [PMID 20332504]; SLC5A1 [PMID 20073493, 37660740]; SLC6A4 [PMID 16272152, 37660740]; SOD1 [PMID 16440303, 20332504, 31162603, 37660740]; SOD2 [PMID 17032904, 18829547, 19232821, 21971989, 25575725]; SP1 [PMID 15760895, 17124180, 19232821, 19351845, 20073493, 22293659 and 2 more]; SRC [PMID 31468104, 37660740]; TF [PMID 19232821, 23896426, 37660740]; THBS1 [PMID 16962673, 19232821]; THRA [PMID 19232821, 25752796]; THRB [PMID 19232821, 25752796].
ABCG2 changes the state of TNF [PMID 16321374, 17032904, 17079650, 18829547, 19232821, 19727391 and 6 more]; TNFRSF10B [PMID 19232821, 19714248]; TNFRSF11B [PMID 15593184, 17032904, 18829547, 19232821, 21971989]; TOP2A [PMID 19232821, 22293659]; TP53 [PMID 10531375, 12112851, 12807757, 12869632, 15141020, 17124180 and 11 more]; TP73 [PMID 19232821, 25124555]; TTR [PMID 23896426, 37660740]; VEGFA [PMID 21425301, 37660740]; VTN [PMID 23896426, 37660740]; XAF1 [PMID 28507149, 37660740]; XPA [PMID 10783332, 17512921, 37660740].
ABCG2 controls consumption of ATP [PMID 18829547, 32212926]; irinotecan [PMID 15801936, 24727322].
ABCG2 controls expression of MT1A [PMID 37660740]; MT2A [PMID 37660740].
ABCG2 controls production of cadmium atom [PMID 37660740]; doxorubicin [PMID 19232821]; mitoxantrone [PMID 12869632].
ABCG2 has its expression controlled by AHR [PMID 17077187, 20804740, 27450509]; ERBB2; ESR1 [PMID 15695404, 17823853]; MYC; NEAT1 [PMID 30291867]; NOG [PMID 27188386]; NR1I3 [PMID 22093699]; PPARA [PMID 19710929]; RXRA [PMID 22093699]; SHH; TNF [PMID 29274627]; VHL [PMID 16954373].
ABCG2 has its state changed by CES1 [PMID 16954373, 18499340]; LEP [PMID 16154199, 29967158, 30610963].
ABCG2 is affected by (+)-catechin [PMID 17077187]; (-)-epigallocatechin 3-gallate [PMID 18851785, 20149610]; (20S)-ginsenoside Rg3 [PMID 31916386]; 1,1,1-Trichloro-2-(o-chlorophenyl)-2-(p-chlorophenyl)ethane [PMID 23169446, 24464585]; 17beta-estradiol [PMID 15365089, 15695404, 16849015, 17823853, 19580841, 19619570 and 6 more]; 18alpha-glycyrrhetinic acid [PMID 18436619]; 2',5'-Dihydroxychalcone [PMID 20332504]; 2,2',4,4'-Tetrabromodiphenyl ether [PMID 28031414]; 2,2',5,5'-tetrachlorobiphenyl [PMID 36804509]; 2,3,7,8-tetrachlorodibenzodioxine [PMID 15917307, 16837569, 17077187, 19619570, 20106945, 21048045 and 8 more]; 2-(2-amino-3-methoxyphenyl)chromen-4-one [PMID 15917307]; 2-(4-iodo-2,5-dimethoxyphenyl)-1-methylethylamine [PMID 30083819]; 2-acetamidofluorene [PMID 27475308]; 2-tert-butylhydroquinone [PMID 17077187]; 3,3',4,4',5-pentachlorobiphenyl [PMID 29947894, 35618242]; 3,3',5,5'-tetrabromobisphenol A [PMID 24014645, 30830211]; 3-methylcholanthrene [PMID 20804740, 23081912]; 4-\{[(5,5,8,8-tetramethyl-5,6,7,8-tetrahydronaphthalen-2-yl)carbonyl]amino\}benzoic acid [PMID 20562004]; 4-nonylphenol [PMID 27036933]; 5-aza-2'-deoxycytidine [PMID 16954373, 21095227]; 5-methoxypsoralen [PMID 29079042]; 6-(3,3-dimethylallyl)chrysin [PMID 15930306]; 6-bromoindirubin-3'-oxime [PMID 18624906]; 6alpha-methylprednisolone [PMID 15365089]; 8-Br-cAMP [PMID 30610963].
ABCG2 is affected by AM-251 [PMID 27423937]; Arsenic Trioxide [PMID 17547211, 22214486, 22521957, 29274627, 33634982]; Benzo[k]fluoranthene [PMID 15917307, 17077187]; CH-223191 [PMID 23625689, 24389113, 35412187]; DDE [PMID 23169446]; DDT [PMID 23169446]; Danofloxacin [PMID 26907376]; Docetaxel [PMID 19944135]; Finrozole [PMID 23402939]; GW 4064 [PMID 34217791]; GW 9662 [PMID 34756920]; Glyphosate [PMID 32800223]; LY294002 [PMID 21712253]; MK 571 [PMID 12869632]; Mercury [PMID 17547211]; Mitragynine [PMID 30083819]; N(alpha)-methyl-L-tryptophan [PMID 31054353]; N-benzoylglycine [PMID 21483698]; N-benzyloxycarbonyl-L-leucyl-L-leucyl-L-leucinal [PMID 17077187]; N-nitrosodimethylamine [PMID 17547211]; Omeprazole [PMID 20804740, 31348918]; PhIP [PMID 18680760, 26907376]; Resveratrol [PMID 17077187, 19114588, 20804740, 21304978]; Rosiglitazone [PMID 27879033]; Vincristine [PMID 19944135].
ABCG2 is affected by actinomycin D [PMID 20019844, 21625222]; aflatoxin B1 [PMID 20106945, 23402939, 33354967]; all-trans-retinoic acid [PMID 20562004, 21934132]; amosite asbestos [PMID 29626692]; anandamide [PMID 30610963, 34756920]; androst-4-ene-3,17-dione [PMID 22581381]; atazanavir sulfate [PMID 33819548]; azaspiracid [PMID 28939011]; beclomethasone [PMID 15365089, 16442095]; benzo[a]pyrene [PMID 15917307, 20106945, 20403331, 21632981, 22227637, 22316170 and 6 more]; benzo[a]pyrene diol epoxide I [PMID 20382639]; beta-naphthoflavone [PMID 19737606]; bisphenol A [PMID 24014645, 25181051, 27036933, 34073890, 34537452]; butyric acid [PMID 30439556]; cadmium atom [PMID 17547211, 35301059]; cadmium dichloride [PMID 17547211, 22892056, 23741332]; carbamazepine [PMID 17112801]; carboplatin [PMID 27692344]; celecoxib [PMID 18202791]; chenodeoxycholic acid [PMID 33819548]; chlordecone [PMID 24464585]; chloroquine [PMID 27692344]; chlorpromazine [PMID 18834354]; chlorpyrifos [PMID 22285354, 28549829, 32800223, 34756920]; cholesterol [PMID 27475308].
ABCG2 is affected by chromium atom [PMID 17547211]; chrysin [PMID 17077187, 17093006, 20457140, 20816778]; cimetidine [PMID 26907376]; ciprofloxacin [PMID 26947806]; cisplatin [PMID 20705681, 21342274, 26721606, 27392435]; clozapine [PMID 18834354]; cobalt dichloride [PMID 19376846]; colforsin daropate hydrochloride [PMID 19580841, 30610963]; corticosterone [PMID 15365089]; crizotinib [PMID 28369651]; curcumin [PMID 17077187, 33539684]; cyclosporin A [PMID 12869632, 16636798, 18581209, 24973091, 27989131, 33631201 and 1 more]; dabrafenib [PMID 34780725]; daunorubicin [PMID 20019844]; deltamethrin [PMID 32800223]; deoxycholic acid [PMID 33819548]; depsipeptide [PMID 16954373]; dexamethasone [PMID 15365089]; dibenzoylmethane [PMID 17077187]; dieldrin [PMID 24464585]; digoxin [PMID 15365089]; dioxygen [PMID 23725749]; disodium cromoglycate [PMID 36464070]; dorsomorphin [PMID 27188386]; doxorubicin [PMID 18382425, 20019844].
ABCG2 is affected by enasidenib [PMID 35972551]; endosulfan [PMID 24464585]; erlotinib hydrochloride [PMID 18829547, 19232821]; estriol [PMID 16849015, 17823853]; estrone [PMID 16849015]; ethanol [PMID 34217791, 35412187, 35608386]; flavone [PMID 17077187]; flavones [PMID 15930306]; flutamide [PMID 17823853]; folic acid [PMID 15657365, 18623116]; fulvestrant [PMID 17823853, 26850786, 27036933, 34537452]; fumitremorgin C [PMID 15640379, 15749994, 18829547, 19428349, 19505989, 20457140 and 5 more]; gefitinib [PMID 17938326]; genistein [PMID 26850786]; glycochenodeoxycholic acid [PMID 33819548]; glycocholic acid [PMID 33819548]; glycodeoxycholic acid [PMID 33819548]; haloperidol [PMID 18834354]; heptachlor [PMID 24464585]; hexachlorocyclohexane [PMID 24464585]; hydrogen peroxide [PMID 26519223]; imatinib methanesulfonate [PMID 15970668]; indole-3-methanol [PMID 17077187]; indoxyl sulfate [PMID 21483698]; insecticide [PMID 23169446].
ABCG2 is affected by kynurenic acid [PMID 21483698]; lapatinib [PMID 18829547]; ledipasvir; lipopolysaccharide [PMID 28070326]; luteolin [PMID 20403331]; menadione [PMID 20044591]; mercury dibromide [PMID 26272509, 27188386]; mercury dichloride [PMID 24118919, 31175882]; methotrexate [PMID 20332504, 24736981, 26907376]; methoxsalen [PMID 29079042]; methylmercury chloride [PMID 24118919]; metiram [PMID 32800223]; mitoxantrone [PMID 15239124, 20019844]; mometasone furoate [PMID 16442095]; naproxen [PMID 18581209]; nefazodone [PMID 33819548]; nelfinavir [PMID 16041239]; nimesulide [PMID 18581209]; nitrofurantoin [PMID 26907376]; novobiocin [PMID 29079042, 32305507, 35550413]; okadaic acid [PMID 31926150]; olanzapine [PMID 18834354]; oleic acid [PMID 22819932]; oleoyl ethanolamide [PMID 34756920]; oltipraz [PMID 15917307, 16837569].
ABCG2 is affected by oxfendazole [PMID 15703302]; p-chloromercuribenzoic acid [PMID 26272509, 27188386]; paclitaxel [PMID 20705681, 21833476]; paliperidone palmitate [PMID 18834354]; panobinostat [PMID 27188386]; pantoprazole [PMID 17032904]; paracetamol [PMID 17627974, 21420995, 24631341, 29067470]; perfluorooctane-1-sulfonic acid [PMID 19162173, 24014645, 32588087]; perfluorooctanoic acid [PMID 19162173, 23435180, 24014645, 35548680]; permethrin [PMID 23169446]; phenobarbital [PMID 16837569, 19084549, 19159669, 22093699, 27160211]; phenylmercury acetate [PMID 26272509, 27188386]; pirinixic acid [PMID 19710929]; porphyrins [PMID 34717915]; potassium dichromate [PMID 17547211]; pravastatin [PMID 27475308]; progesterone [PMID 16849015, 18086804, 22581381]; quercetin [PMID 17077187, 18624906, 21632981]; quetiapine fumarate [PMID 18834354]; reserpine [PMID 12869632]; resmethrin [PMID 23169446]; rifampicin [PMID 16837569, 27199754, 35972551]; risperidone [PMID 18834354]; rosuvastatin calcium [PMID 30083819]; silibinin [PMID 17077187].
ABCG2 is affected by silicon dioxide [PMID 23806026]; sodium arsenite [PMID 19615344, 20056578, 25879800, 37682722]; sulfasalazine [PMID 20019844, 22683417, 27475308, 30083819, 32003934]; sulindac sulfide [PMID 16184548]; sunitinib [PMID 19232821]; tamoxifen [PMID 15695404, 29285606]; tartrazine [PMID 33819548]; taxane [PMID 15771464]; tectochrysin [PMID 15930306]; testosterone [PMID 17823853, 22581381]; topotecan [PMID 20457140]; triamcinolone [PMID 15365089]; trichostatin A [PMID 24935251, 26272509, 27188386]; triclosan [PMID 29849464]; troglitazone [PMID 20804740]; urethane [PMID 28818685]; valproic acid [PMID 23179753, 24383497, 25979313, 26272509, 27188386, 27765674 and 2 more]; venetoclax; zearalenone [PMID 19580841, 22521637]; zidovudine [PMID 24292225]; zoledronic acid [PMID 18225567].
ABCG2 is in a complex with AHR; CREB1; HDAC1; NR1I3; RXRA; SIN3A.